MNXR198376: toxoflavin synthase

Reaction: 1,6-didemethyltoxoflavin (MNXM1100412) + S-adenosyl-L-methionine (MNXM1363767) = S-adenosyl-L-homocysteine (MNXM1102167) + 1-demethyltoxoflavin (MNXM1363719) + 2 H(+) (MNXM1)
Mass and charge balanced.
EC numbers: 2.1.1.349 (toxoflavin synthase)

The same reaction in each source database:
- ModelSEED rxn40951: S-Adenosyl-L-methionine + 1,6-didemethyltoxoflavin = S-Adenosyl-homocysteine + H+ + 1-demethyltoxoflavin
